mt-Nd2 (MGI:MGI:102500)
GO-CAM causal activity model. Organism: Mus musculus.

Annotated activities:
- mt-Nd2 acts causally upstream of or within reactive oxygen species metabolic process [direct assay: PMID 17189252]
Other statements:
- mt-Nd2 (located in mitochondrion) [high throughput direct assay: PMID 18614015]